Complex: APP695-GRIN1 complex
Species: Homo sapiens
Database: CORUM
Description: APP695 co-immunoprecipitated with assembled NR1-1a/NR2A and NR1-1a/NR2B NMDA receptors following expression in mammalian cells. The co-association of APP695 with assembled NMDA receptors was mediated via the NR1 subunit (PMID: 19811606, 22450047).
Synonyms: APP695-NR1 complex
Functions: NMDA glutamate receptor activity; endoplasmic reticulum
Disease: APP is involved in Alzheimer's disease.
Drugs: Aducanumab reduced brain amyloid-beta plaques in a time- and dose-dependent manner and a slowed decline in cognition in the high-dose treated group. It has been the first drug targeting the AD pathologic hallmark and has effectively reduced the clinical progression of the disease, however, was only effective in the mild or early stages of AD (PMID: 36775284). Both memantine and ketamine inhibit NMDARs by occupying the NMDAR's ion channel and occluding current flow. Both drugs are open channel blockers: when the channel is closed, the drugs have little or no ability to enter an unblocked channel or to unbind after blocking the channel. Both drugs exhibit voltage dependence, entering the channel more quickly, leaving the channel more slowly, and inhibiting more effectively as a cell's membrane potential is hyperpolarized (PMID: 25462293).
Cell line: HEK293 cells
Purification: coimmunoprecipitation
Reference: PMID 19811606

Subunits (2):
- APP (amyloid beta precursor protein): Amyloid-beta precursor protein
- GRIN1 (glutamate ionotropic receptor NMDA type subunit 1): Glutamate receptor ionotropic, NMDA 1
